Pathway figure: Dual roles of NELL2 in tumorigenesis
Paper: Deciphering the functions of NELL2 in tumorigenesis and beyond. Bingbing Li, et al. Front Immunol. 2026 Apr 01;17(NA). PMC13079566, F5
Automatic matches of the figure's words to Homo sapiens gene names (unchecked): E2F1, HNF4A, NELL2, ANO5

Caption: The dual roles of NELL2 in tumorigenesis. NELL2 generally functions as a tumor suppressor by inhibiting EMT via the Notch pathway, inducing ferroptosis, remodeling the ECM, and modulating the tumor TME. NELL2 inhibits the proliferation of RCC and gastric cancer. However, in specific contexts such as NSCLC, MPNST, and Ewing sarcoma, NELL2 promotes tumor progression by driving proliferation, migration, metastasis, and immune evasion through mechanisms including ALT pathway-mediated telomere elongation and suppression of interferon genes. The tumor-suppressive effect of NELL2 in osteosarcoma is inhibited by ANO5
